Caption: The PTS and the proposed Mif pathways. CM, cytoplasmic membrane; l-di-GMP, linear di-GMP; EIIC and EIIB, subunits of the glucose-specific PTS transporter; EIIA, HPr, and EI, signaling components of the PTS pathway; Pyr, pyruvate. Dotted lines represent a pathway known to function in E. coli. See the text for the proposed interaction between the PTS and Mif pathways (a through d) and their effects upon flagellar biogenesis and on bioluminescence.
Paper: The Sugar Phosphotransferase System of Vibrio fischeri Inhibits both Motility and Bioluminescence . Karen L. Visick, et al. J Bacteriol. 2007 Mar;189(6):2571-2574. PMC1899388, F1
Pathway figure: PTS and the proposed Mif pathways
